Thyroxine (part 2 of 2)
Homo sapiens, Comparative Toxicogenomics Database, MeSH D013974

- [[acetyl methyl tetramethyl tetralin co-treated with Biotin co-treated with Pantothenic Acid co-treated with Dexamethasone co-treated with INS1 protein co-treated with 1-Methyl-3-isobutylxanthine co-treated with Thyroxine co-treated with TF protein] affects cellular lipid metabolic process] which results in increased abundance of Lipids, in Adipocytes, Cells, Cultured (PMID 34323617)
- [quinoxyfen co-treated with Biotin co-treated with Pantothenic Acid co-treated with Dexamethasone co-treated with INS1 protein co-treated with 1-Methyl-3-isobutylxanthine co-treated with Thyroxine co-treated with TF protein] affects cellular lipid metabolic process, in Adipocytes, Cells, Cultured (PMID 34323617)
- [[quinoxyfen co-treated with Biotin co-treated with Pantothenic Acid co-treated with Dexamethasone co-treated with INS1 protein co-treated with 1-Methyl-3-isobutylxanthine co-treated with Thyroxine co-treated with TF protein] affects cellular lipid metabolic process] which results in increased abundance of Lipids, in Adipocytes, Cells, Cultured (PMID 34323617)
- [Rosiglitazone co-treated with Biotin co-treated with Pantothenic Acid co-treated with Dexamethasone co-treated with INS1 protein co-treated with 1-Methyl-3-isobutylxanthine co-treated with Thyroxine co-treated with TF protein] affects cellular lipid metabolic process, in Adipocytes, Cells, Cultured (PMID 34323617)
- [[Rosiglitazone co-treated with Biotin co-treated with Pantothenic Acid co-treated with Dexamethasone co-treated with INS1 protein co-treated with 1-Methyl-3-isobutylxanthine co-treated with Thyroxine co-treated with TF protein] affects cellular lipid metabolic process] which results in increased abundance of Lipids, in Adipocytes, Cells, Cultured (PMID 34323617)
- Thyroxine inhibits the reaction [Resveratrol results in decreased cellular metabolic process], in Tongue, Cell Line, Tumor (PMID 31336132)
- Thyroxine inhibits the reaction [Resveratrol results in decreased cellular metabolic process], in Mouth, Gingiva, Cell Line, Tumor (PMID 31336132)
- Thyroxine results in increased cellular metabolic process, in Tongue, Cell Line, Tumor (PMID 31336132)
- Thyroxine results in increased cellular metabolic process, in Mouth, Gingiva, Cell Line, Tumor (PMID 31336132)
- [Biotin co-treated with Pantothenic Acid co-treated with Dexamethasone co-treated with INS1 protein co-treated with 1-Methyl-3-isobutylxanthine co-treated with Thyroxine co-treated with TF protein] results in increased fat cell differentiation, in Adipocytes, Cells, Cultured (PMID 34323617)
- [acetyl methyl tetramethyl tetralin co-treated with Biotin co-treated with Pantothenic Acid co-treated with Dexamethasone co-treated with INS1 protein co-treated with 1-Methyl-3-isobutylxanthine co-treated with Thyroxine co-treated with TF protein] affects fatty acid transport, in Adipocytes, Cells, Cultured (PMID 34323617)
- [[acetyl methyl tetramethyl tetralin co-treated with Biotin co-treated with Pantothenic Acid co-treated with Dexamethasone co-treated with INS1 protein co-treated with 1-Methyl-3-isobutylxanthine co-treated with Thyroxine co-treated with TF protein] affects fatty acid transport] which results in decreased import of Fatty Acids, in Adipocytes, Cells, Cultured (PMID 34323617)
- [quinoxyfen co-treated with Biotin co-treated with Pantothenic Acid co-treated with Dexamethasone co-treated with INS1 protein co-treated with 1-Methyl-3-isobutylxanthine co-treated with Thyroxine co-treated with TF protein] affects fatty acid transport, in Adipocytes, Cells, Cultured (PMID 34323617)
- [[quinoxyfen co-treated with Biotin co-treated with Pantothenic Acid co-treated with Dexamethasone co-treated with INS1 protein co-treated with 1-Methyl-3-isobutylxanthine co-treated with Thyroxine co-treated with TF protein] affects fatty acid transport] which results in decreased import of Fatty Acids, in Adipocytes, Cells, Cultured (PMID 34323617)
- [Rosiglitazone co-treated with Biotin co-treated with Pantothenic Acid co-treated with Dexamethasone co-treated with INS1 protein co-treated with 1-Methyl-3-isobutylxanthine co-treated with Thyroxine co-treated with TF protein] affects fatty acid transport, in Adipocytes, Cells, Cultured (PMID 34323617)
- [[Rosiglitazone co-treated with Biotin co-treated with Pantothenic Acid co-treated with Dexamethasone co-treated with INS1 protein co-treated with 1-Methyl-3-isobutylxanthine co-treated with Thyroxine co-treated with TF protein] affects fatty acid transport] which results in increased import of Fatty Acids, in Adipocytes, Cells, Cultured (PMID 34323617)
- Thyroxine results in increased membrane lipid catabolic process (PMID 15473886)
- [acetyl methyl tetramethyl tetralin co-treated with Biotin co-treated with Pantothenic Acid co-treated with Dexamethasone co-treated with INS1 protein co-treated with 1-Methyl-3-isobutylxanthine co-treated with Thyroxine co-treated with TF protein] results in decreased mitochondrion organization, in Adipocytes, Cells, Cultured (PMID 34323617)
- [[acetyl methyl tetramethyl tetralin co-treated with Biotin co-treated with Pantothenic Acid co-treated with Dexamethasone co-treated with INS1 protein co-treated with 1-Methyl-3-isobutylxanthine co-treated with Thyroxine co-treated with TF protein] results in decreased mitochondrion organization] which results in decreased expression of SDHA protein, in Adipocytes, Cells, Cultured (PMID 34323617)
- [quinoxyfen co-treated with Biotin co-treated with Pantothenic Acid co-treated with Dexamethasone co-treated with INS1 protein co-treated with 1-Methyl-3-isobutylxanthine co-treated with Thyroxine co-treated with TF protein] results in decreased mitochondrion organization, in Adipocytes, Cells, Cultured (PMID 34323617)
- [[quinoxyfen co-treated with Biotin co-treated with Pantothenic Acid co-treated with Dexamethasone co-treated with INS1 protein co-treated with 1-Methyl-3-isobutylxanthine co-treated with Thyroxine co-treated with TF protein] results in decreased mitochondrion organization] which results in decreased expression of SDHA protein, in Adipocytes, Cells, Cultured (PMID 34323617)
- 4-phenylbutyric acid inhibits the reaction [[mono-(2-ethylhexyl)phthalate results in increased negative regulation of thyroid hormone generation] which results in decreased secretion of Thyroxine], in Thyroid Epithelial Cells, Cell Line, Transformed (PMID 36005737)
- [Diethylhexyl Phthalate metabolite affects negative regulation of thyroid hormone generation] which results in decreased abundance of Thyroxine, in Serum (PMID 25596636)
- [[Diethylhexyl Phthalate results in increased abundance of 2-ethyl-5-carboxypentyl phthalate] which affects negative regulation of thyroid hormone generation] which results in decreased abundance of Thyroxine, in Serum (PMID 34708313)
- [[Diethylhexyl Phthalate results in increased abundance of mono(2-ethyl-5-hydroxyhexyl) phthalate] which affects negative regulation of thyroid hormone generation] which results in decreased abundance of Thyroxine, in Serum (PMID 34708313)
- [[Diethylhexyl Phthalate results in increased abundance of mono(2-ethyl-5-hydroxyhexyl) phthalate] which affects negative regulation of thyroid hormone generation] which results in decreased secretion of and results in decreased abundance of Thyroxine, in Serum (PMID 38042133)
- [[Diethylhexyl Phthalate results in increased abundance of mono(2-ethyl-5-oxohexyl)phthalate] which affects negative regulation of thyroid hormone generation] which results in decreased abundance of Thyroxine, in Serum (PMID 34708313)
- [[Diethylhexyl Phthalate results in increased abundance of mono-(2-ethylhexyl)phthalate] which affects negative regulation of thyroid hormone generation] which results in decreased secretion of and results in decreased abundance of Thyroxine, in Serum (PMID 38042133)
- ESR1 affects the reaction [[mono-(2-ethylhexyl)phthalate results in increased negative regulation of thyroid hormone generation] which results in decreased secretion of and results in decreased abundance of Thyroxine], in Thyroid Epithelial Cells, Cell Line (PMID 38042133)
- [Halogenated Diphenyl Ethers results in increased negative regulation of thyroid hormone generation] which results in decreased abundance of Thyroxine, in Fetal Blood (PMID 31326823)
- [[Insecticides results in increased abundance of DDT] which results in increased negative regulation of thyroid hormone generation] which results in decreased abundance of Thyroxine, in Blood (PMID 31284115)
- [[Insecticides results in increased abundance of o,p'-DDT] which results in increased negative regulation of thyroid hormone generation] which results in decreased abundance of Thyroxine, in Blood (PMID 31284115)
- [mono-(2-ethylhexyl)phthalate results in increased negative regulation of thyroid hormone generation] which results in decreased secretion of Thyroxine, in Thyroid Epithelial Cells, Cell Line, Transformed (PMID 36005737)
- [perfluorododecanoic acid results in increased negative regulation of thyroid hormone generation] which results in decreased secretion of and results in decreased abundance of Thyroxine, in Fetal Blood (PMID 31518930)
- Thyroxine results in increased positive regulation of phosphatidylinositol 3-kinase activity, in Mouth, Cell Line, Tumor (PMID 29960019)
- [bisphenol F results in increased positive regulation of thyroid hormone generation] which results in increased secretion of Thyroxine, in Serum (PMID 30940137)
- [decabromodiphenyl ethane results in increased positive regulation of thyroid hormone generation] which results in increased abundance of Thyroxine, in Serum (PMID 31627134)
- [[Diethylhexyl Phthalate results in increased abundance of 2-ethyl-5-carboxypentyl phthalate] which affects positive regulation of thyroid hormone generation] which results in increased abundance of Thyroxine, in Serum (PMID 34708313)
- [[Diethylhexyl Phthalate results in increased abundance of mono(2-ethyl-5-hydroxyhexyl) phthalate] which affects positive regulation of thyroid hormone generation] which results in increased abundance of Thyroxine, in Serum (PMID 34708313)
- [[Diethylhexyl Phthalate results in increased abundance of mono(2-ethyl-5-oxohexyl)phthalate] which affects positive regulation of thyroid hormone generation] which results in increased abundance of Thyroxine, in Serum (PMID 34708313)
- [[Diethylhexyl Phthalate results in increased abundance of mono-(2-ethylhexyl)phthalate] which affects positive regulation of thyroid hormone generation] which results in increased abundance of Thyroxine, in Serum (PMID 34708313)
- [[diethyl phthalate results in increased abundance of monoethyl phthalate] which results in increased positive regulation of thyroid hormone generation] which results in increased abundance of Thyroxine, in Serum (PMID 29734584)
- [[diisobutyl phthalate results in increased abundance of mono-isobutyl phthalate] which results in increased positive regulation of thyroid hormone generation] which results in increased abundance of Thyroxine, in Serum (PMID 29734584)
- [[Pesticides results in increased abundance of acetochlor] which results in increased positive regulation of thyroid hormone generation] which results in increased abundance of Thyroxine, in Serum (PMID 31362416)
- [[Pesticides results in increased abundance of alachlor] which results in increased positive regulation of thyroid hormone generation] which results in increased abundance of Thyroxine, in Serum (PMID 31362416)
- [[Pesticides results in increased abundance of butachlor] which results in increased positive regulation of thyroid hormone generation] which results in increased abundance of Thyroxine, in Serum (PMID 31362416)
- [[Pesticides results in increased abundance of Propanil] which results in increased positive regulation of thyroid hormone generation] which results in increased abundance of Thyroxine, in Serum (PMID 31362416)
- Thyroxine inhibits the reaction [[Resveratrol results in increased protein localization to nucleus] which results in increased import of PTGS2 protein], in Tongue, Cell Line, Tumor (PMID 31336132)
- Thyroxine inhibits the reaction [[Resveratrol results in increased protein localization to nucleus] which results in increased import of PTGS2 protein], in Mouth, Gingiva, Cell Line, Tumor (PMID 31336132)
- [2-ethyl-5-carboxypentyl phthalate affects regulation of thyroid hormone generation] which affects the abundance of Thyroxine, in Serum (PMID 32464474)
- [2-(N-methylperfluorooctanesulfonamido)acetic acid affects regulation of thyroid hormone generation] which affects the abundance of Thyroxine, in Plasma (PMID 32311629)
- [2-(N-methylperfluorooctanesulfonamido)acetic acid affects regulation of thyroid hormone generation] which results in decreased secretion of Thyroxine, in Plasma (PMID 29488882)
- [bisphenol A affects regulation of thyroid hormone generation] which affects the abundance of Thyroxine, in Serum (PMID 32464474)
- [[Environmental Pollutants results in increased abundance of Dichlorodiphenyl Dichloroethylene] which affects regulation of thyroid hormone generation] which affects the abundance of Thyroxine, in Fetal Blood (PMID 25965908)
- [mono-benzyl phthalate affects regulation of thyroid hormone generation] which affects the abundance of Thyroxine, in Serum (PMID 32464474)
- [monobutyl phthalate affects regulation of thyroid hormone generation] which affects the abundance of Thyroxine, in Serum (PMID 32464474)
- [mono(carboxy-isooctyl)phthalate affects regulation of thyroid hormone generation] which affects the abundance of Thyroxine, in Serum (PMID 32464474)
- [N-ethyl perfluorooctane sulfonamido acetate affects regulation of thyroid hormone generation] which affects the abundance of Thyroxine, in Plasma (PMID 32311629)
- [perchlorate affects regulation of thyroid hormone generation] which affects the abundance of Thyroxine, in Serum (PMID 26485730)
- [perfluorohexanesulfonic acid affects regulation of thyroid hormone generation] which affects the abundance of Thyroxine, in Plasma (PMID 32311629)
- [perfluorohexanesulfonic acid affects regulation of thyroid hormone generation] which results in decreased secretion of Thyroxine, in Plasma (PMID 29488882)
- [perfluorooctane sulfonic acid affects regulation of thyroid hormone generation] which results in decreased secretion of Thyroxine, in Plasma (PMID 29488882)
- [perfluorooctanoic acid affects regulation of thyroid hormone generation] which affects the abundance of Thyroxine, in Plasma (PMID 32311629)
- [perfluorooctanoic acid affects regulation of thyroid hormone generation] which results in decreased secretion of Thyroxine, in Plasma (PMID 29488882)
- [Hexachlorobenzene results in decreased thyroid hormone generation] which results in decreased abundance of Thyroxine, in Serum (PMID 27219111)
- [nonachlor results in decreased thyroid hormone generation] which results in decreased abundance of Thyroxine, in Serum (PMID 27219111)
- [perfluorodecanoic acid results in decreased thyroid hormone generation] which results in decreased abundance of Thyroxine, in Serum (PMID 27219111)
- [[Phthalic Acids results in increased abundance of monobutyl phthalate] which results in increased thyroid hormone generation] which results in increased secretion of Thyroxine, in Serum (PMID 31093596)
- [[Phthalic Acids results in increased abundance of mono(carboxy-isooctyl)phthalate] which results in increased thyroid hormone generation] which results in increased secretion of Thyroxine, in Serum (PMID 31093596)
- [Thiamethoxam results in decreased thyroid hormone generation] which results in decreased secretion of Thyroxine, in Body Regions (PMID 31550567)
- [decabromobiphenyl ether affects thyroid hormone metabolic process] which results in increased secretion of Thyroxine, in Trophoblasts, Cell Line, Tumor (PMID 34166751)
- [Halogenated Diphenyl Ethers affects thyroid hormone metabolic process] which affects the abundance of Thyroxine, in Fetal Blood (PMID 18941581)
- [Halogenated Diphenyl Ethers affects thyroid hormone metabolic process] which affects the abundance of Thyroxine, in Serum (PMID 19079713)
- Iodine deficiency affects the reaction [[perfluorohexanesulfonic acid results in decreased thyroid hormone metabolic process] which results in decreased secretion of Thyroxine], in Serum (PMID 26517287)
- Iodine deficiency affects the reaction [[perfluorooctane sulfonic acid results in decreased thyroid hormone metabolic process] which results in decreased secretion of Thyroxine], in Serum (PMID 26517287)
- [Phthalic Acids affects thyroid hormone metabolic process] which affects the abundance of Thyroxine, in Serum (PMID 34987188)
- [Polychlorinated Biphenyls affects thyroid hormone metabolic process] which affects the abundance of Thyroxine, in Fetal Blood (PMID 18941581)
- Thyroxine promotes the reaction [Acetylcholine results in increased vasodilation], in Forearm, Blood Vessels (PMID 12915662)
- Thyroxine results in decreased xenobiotic transmembrane transport, in Chorion, Cell Line, Tumor (PMID 27818298)
- [Thyroxine results in decreased xenobiotic transmembrane transport] which results in decreased import of Gabapentin, in Chorion, Cell Line, Tumor (PMID 27818298)
